# interleukin 7
KEGG ortholog K05431
Symbol: IL7

Pathways
  Cytokine-cytokine receptor interaction (map04060)
  PI3K-Akt signaling pathway (map04151)
  JAK-STAT signaling pathway (map04630)
  Hematopoietic cell lineage (map04640)
  Pathways in cancer (map05200)

Diseases
  Epidermodysplasia verruciformis (H00842)

Functional classification
  KEGG Orthology (KO) > Brite Hierarchies > Protein families: signaling and cellular processes > Cytokines and neuropeptides
  KEGG Orthology (KO) > Brite Hierarchies > Protein families: signaling and cellular processes > Glycosaminoglycan binding proteins
  Cytokines and neuropeptides > Cytokines > Interleukins
  Glycosaminoglycan binding proteins > Heparan sulfate / Heparin > Cytokines

Genes in model organisms
  Homo sapiens (human): IL7
  Mus musculus (house mouse): Il7
  Rattus norvegicus (rat): Il7

Cross-references
  GO: 0005139

References
  Liao W et al. IL-2 family cytokines: new insights into the complex roles of IL-2 as a broad regulator of T helper cell differentiation. Curr Opin Immunol 23:598-604 (2011) doi:10.1016/j.coi.2011.08.003
  Goodwin RG et al. Human interleukin 7: molecular cloning and growth factor activity on human and murine B-lineage cells. Proc Natl Acad Sci U S A 86:302-6 (1989) PMID:2643102
